(2E)-7-carboxy-4-methyl-5-oxohept-2-enoyl-CoA (cpd33896) in ModelSEED biochemistry

formula C30H41N7O20P3S, charge -5, mass 944.67; SMILES CC(/C=C/C(=O)SCCNC(=O)CCNC(=O)[C@H](O)C(C)(C)COP(=O)([O-])OP(=O)([O-])OC[C@H]1O[C@@H](n2cnc3c(N)ncnc32)[C@H](O)[C@@H]1OP(=O)([O-])[O-])C(=O)CCC(=O)[O-]; InChIKey DCIFHUBNGNDJPP-ZKOLKFIGSA-I

MetaCyc CPD-21417

Formed in:
- ETF-Oxidized + 7-carboxy-4-methyl-5-oxoheptanoyl-CoA <=> ETF-Reduced + (2E)-7-carboxy-4-methyl-5-oxohept-2-enoyl-CoA (rxn47332)
Consumed in:
- H2O + (2E)-7-carboxy-4-methyl-5-oxohept-2-enoyl-CoA <=> (3R)-7-carboxy-3-hydroxy-4-methyl-5-oxoheptanoyl-CoA (rxn40921)